methyl-Co(III)-[corrinoid Fe-S protein] (cpd42094) in ModelSEED biochemistry

Formed in:
- Acetyl-CoA + H+ + Co(I)-[corrinoid Fe-S protein] <=> CoA + CO + methyl-Co(III)-[corrinoid Fe-S protein] (rxn52041)
Consumed in:
- tetrahydrosarcinapterin + methyl-Co(III)-[corrinoid Fe-S protein] <=> H+ + 5-Methyl-H4SPT + Co(I)-[corrinoid Fe-S protein] (rxn52037)
- Tetrahydrofolate + methyl-Co(III)-[corrinoid Fe-S protein] <=> H+ + 5-Methyltetrahydrofolate + Co(I)-[corrinoid Fe-S protein] (rxn52038)